EC 2.4.1.87: N-acetyllactosaminide 3-alpha-galactosyltransferase (BRENDA) (part 3 of 3)
Reaction: UDP-alpha-D-galactose + beta-D-galactosyl-(1->4)-beta-N-acetyl-D-glucosaminyl-R = UDP + alpha-D-galactosyl-(1->3)-beta-D-galactosyl-(1->4)-beta-N-acetylglucosaminyl-R (where R can be OH, an oligosaccharide or a glycoconjugate)

Variants:
- attaching beta p-nitrophenyl to galactose converts the complex from a poor into a good substrate, the group mimics a monosaccharide like N-acetylglucosamine; Bos taurus [Jamaluddin 2009]
- generation of enzyme knockout mutant animals; Sus scrofa [Park 2015]
- mutants with modified donor substrate specificity; Bos taurus [Tumbale 2008b]
- mutated enzymes transfer N-acetylgalactosamine or C2-modified galactose from their UDP derivatives, mutations on the sugar-donor-binding residues (histidine 280, alanine 281, alanine 282) to establish changed specificity, 5-19% of original galactose transferase activity remains, , acceptor affinity is affected by mutation of histidine 280, additional mutation of S347A in all mutants does not affect the enzyme activity and kinetic parameter by itself but resembles the human blood group A and B glycosyltransferases more closely; Bos taurus [Pasek 2009]
- porcine aortic endothelial cells from control (Gal+/+) and Gal-deficient (Gal-/-) pigs are incubated with human lepirudin anticoagulated whole blood from healthy donors. E-selectin expression is measured by flow cytometry. The C3 inhibitor compstatin and a C5aR antagonist is used to study the role of complement. Gal+/+ porcine aortic endothelial cells incubated with human whole blood show a marked complement C5b-9 dependent up-regulation of E-selectin and secretion of porcine IL-6 and IL-8. Gal-/- cells respond with weak E-selectin and cytokine expression so that the role of complement can not be determined. Human IL-6, IL-8, IFN-gamma, MIP-1alpha, MIP-1beta, eotaxin, and RANTES are detected in the Gal+/+ system, but no responses is seen in the Gal-/- system; Sus scrofa [Saethre 2008]
- truncation of 3 amino acid residues from the C-terminus, and a frame shift mutation result in a complete loss of activity; Callithrix jacchus [Henion 1994]
- D102A (inactive); Streptococcus pneumoniae [Han 2012]
- D104A (inactive); Streptococcus pneumoniae [Han 2012]
- D116A (the mutant remains active); Streptococcus pneumoniae [Han 2012]
- D118A (the mutant remains active); Streptococcus pneumoniae [Han 2012]
- D28A (the mutant remains active); Streptococcus pneumoniae [Han 2012]
- D30A (the mutant remains active); Streptococcus pneumoniae [Han 2012]
- D316E (mutant show modest reduction in kcat and Km for lactose. Strucutural studies with mutant D316E show that the negative charge is crucial for catalytic activity and needed for its interaction with Arg202 for an active site structure that facilitates the binding of UDP-gal in a catalytically competent conformation); Bos taurus [Tumbale 2008a]
- D316E (site-directed mutagenesis, a catalytic domain mutant, crystal structure determination with bound UDP-Gal and Mn2+); Bos taurus [Tumbale 2008a]
- D316N (mutant is inactive. Strucutural studies with mutant D316N show that the negative charge is crucial for catalytic activity and needed for its interaction with Arg202 for an active site structure that facilitates the binding of UDP-gal in a catalytically competent conformation); Bos taurus [Tumbale 2008a]
- D316N (site-directed mutagenesis, a catalytic domain mutant, crystal structure determination with bound UDP-Gal and Mn2+); Bos taurus [Tumbale 2008a]
- E317A (relative activity of mutant protein: 0.1% (compared to wild-type 100%)); Bos taurus [Molina 2007]
- E317A/E317Q (site-directed mutagenesis, substrate binding compared to wild-type); Bos taurus [Gomez 2013]
- E317C (relative activity of mutant protein: 0.8% (compared to wild-type 100%)); Bos taurus [Molina 2007]
- E317D (relative activity of mutant protein: 0.4% (compared to wild-type 100%)); Bos taurus [Molina 2007]
- E317H (relative activity of mutant protein: 0.1% (compared to wild-type 100%)); Bos taurus [Molina 2007]
- E317Q (crystal structure of the complex of mutant E317Q with UDP-galactose exhibiting a bent configuration stabilized by interactions of the galactose with multiple residues in the enzyme including those in a highly conserved region (His315 to Ser318) is shown); Bos taurus [Tumbale 2008a]
- E317Q (site-directed mutagenesis, a catalytic domain mutant, crystal structure determination with bound UDP-Gal and Mn2+); Bos taurus [Tumbale 2008a]
- E317Q (turnover number for transferase reaction is approximately 2400times lower than that of the wild-type enzyme 120fold reduction in hydrolysis of UDP-galactose. Km-value for UDP-galactose is unchanged); Bos taurus [Zhang 2003]
- H280A/A281A/A282A (mutant AAA, 20 or 200 mM lactose as acceptor, 14 and 41% galactosyltransferase activity (UDP-galactose as donor), 4 and 6% N-acetylgalactosamine transferase activity (UDP-N-acetylgalactosamine as donor), 37°C, MnCl2, 25 mM Tris-HCl, pH 7.0); Bos taurus [Pasek 2009]
- H280A/A281G/A282G (mutant AGG, 20 or 200 mM lactose as acceptor, 0.4 and 1% galactosyltransferase activity (UDP-galactose as donor), 0.3 and 2% N-acetylgalactosamine transferase activity (UDP-N-acetylgalactosamine as donor), 37°C, MnCl2, 25 mM Tris-HCl, pH 7.0, among the mutants with highest N-acetylgalactosamnine transferase activity and ability to transfer C2-modified sugars); Bos taurus [Pasek 2009]
- H280A/A281G/A282G/L283I (AGGI-mutant, instable, leucin 283 is important for enzyme stability); Bos taurus [Tumbale 2008b]
- H280A/A281G/A282G/L283L (AGGL-mutant, higher N-acetylgalactosamine transferase activity than galactosyltransferase activity, leucin 283 is important for enzyme stability); Bos taurus [Tumbale 2008b]
- H280A/A281G/A282G/L283V (AGGV-mutant, instable, leucin 283 is important for enzyme stability); Bos taurus [Tumbale 2008b]
- H280G/A281A/A282A (protein unstable, precipitating during purification); Bos taurus [Pasek 2009]
- H280G/A281A/A282G (mutant GAG, 20 or 200 mM lactose as acceptor, 5 and 27% galactosyltransferase activity (UDP-galactose as donor), 4 and 6% N-acetylgalactosamine transferase activity (UDP-N-acetylgalactosamine as donor), 37°C, MnCl2, 25 mM Tris-HCl, pH 7.0); Bos taurus [Pasek 2009]
- H280G/A281G/A282G/L283I (GGGI-mutant, instable, leucin 283 is important for enzyme stability); Bos taurus [Tumbale 2008b]
- H280G/A281G/A282G/L283L (GGGL-mutant, higher N-acetylgalactosamine transferase activity than galactosyltransferase activity, leucin 283 is important for enzyme stability); Bos taurus [Tumbale 2008b]
- H280G/A281G/A282G/L283V (GGGV-mutant, instable, leucin 283 is important for enzyme stability); Bos taurus [Tumbale 2008b]
- H280L/A281G/A282G (mutant LGG, 20 or 200 mM lactose as acceptor, 2 and 1% galactosyltransferase activity (UDP-galactose as donor), 3 and 2% N-acetylgalactosamine transferase activity (UDP-N-acetylgalactosamine as donor), 37°C, MnCl2, 25 mM Tris-HCl, pH 7.0); Bos taurus [Pasek 2009]
- H280Q (80fold reduction in catalytic activity); Bos taurus [Zhang 2003]
- H280R/A281A/A282A/L283I (RAAI-mutant, no catalytic activity, crystallisation); Bos taurus [Tumbale 2008b]
- H280S/A281G/A282G (mutant SGG, 20 or 200 mM lactose as acceptor, 5 and 5% galactosyltransferase activity (UDP-galactose as donor), 2 and 11% N-acetylgalactosamine transferase activity (UDP-N-acetylgalactosamine as donor), 37°C, MnCl2, 25 mM Tris-HCl, pH 7.0, among the mutants with highest GalNac transferase activity and ability to transfer C2-modified sugars); Bos taurus [Pasek 2009]
- H280T/A281G/A282G (mutant TGG, 20 or 200 mM lactose as acceptor, 3 and 15% galactosyltransferase activity (UDP-galactose as donor), 1 and 6% N-acetylgalactosamine transferase activity (UDP-N-acetylgalactosamine as donor), 37°C, MnCl2, 25 mM Tris-HCl, pH 7.0); Bos taurus [Pasek 2009]
- H280V/A281G/A282G (mutant VGG, 20 or 200 mM lactose as acceptor, 4 and 16% galactosyltransferase activity (UDP-galactose as donor), 0.5 and 3% N-acetylgalactosamine transferase activity (UDP-N-acetylgalactosamine as donor), 37°C, MnCl2, 25 mM Tris-HCl, pH 7.0); Bos taurus [Pasek 2009]
- H315Q (mutant protein shows modest changes in kinetic parameters for lactose); Bos taurus [Tumbale 2008a]
- H315R (mutant shows a major losss in catalytic activity arising from a 500fold reduction in kcat); Bos taurus [Tumbale 2008a]
- H319A (mutant shows a 2fold reduction for kcat); Bos taurus [Tumbale 2008a]
- H319E (mutant is inactive); Bos taurus [Tumbale 2008a]
- H319Y (mutant is inactive); Bos taurus [Tumbale 2008a]
- N375V (exchange and truncation of terminal V376, 70% loss of activity); Callithrix jacchus [Henion 1994]
- Q247E (50fold reduction in turnover number for transferase reaction, unchanged hydrolase activity, Km-values for UDP-galactose and lactose are similar to the wild-type values); Bos taurus [Zhang 2003]
- R365K (mutation reduces turnover-number for UDP-galactose hydrolysis about 10fold but has no significant effect on the affinity for UDP-galactose); Bos taurus [Zhang 2003]
- S318A (mutant shows a 10fold reduction for kcat); Bos taurus [Tumbale 2008a]
- W249G (1.95fold increase in Km-value for UDP-galactose in galactosyltransferase reaction, turnover number of hydrolase reaction is identical to wild-type value, 2.1fold increase in Km-value for UDP-galactose in hydrolase reaction. Mutation does not affect the overall structure of the enzyme or its interactions with ligands); Bos taurus [Zhang 2004]
- W250F (2.6fold increase in turnover number of galactosyltransferase reaction, 9.3fold increase in Km-value for UDP-galactose in galactosyltransferase reaction, 1.1fold decrease in Km-value for lactose, 1.4fold increase in turnover number of hydrolase reaction, 1.5fold increase in Km-value for UDP-galactose in hydrolase reaction); Bos taurus [Zhang 2004]
- W250Y (1.2fold increase in turnover number of galactosyltransferase reaction, 5.2fold increase in Km-value for UDP-galactose in galactosyltransferase reaction, 2fold decrease in Km-value for lactose, 1.8fold increase in turnover number of hydrolase reaction, 2.3fold increase in Km-value for UDP-galactose in hydrolase reaction); Bos taurus [Zhang 2004]
- W314Y (29fold decrease in turnover number of galactosyltransferase reaction, 1.67fold increase in Km-value for UDP-galactose in galactosyltransferase reaction, 2fold decrease in Km-value for lactose, 1.1fold increase in turnover number of hydrolase reaction, 1.4fold increase in Km-value for UDP-galactose in hydrolase reaction. Mutation does not affect the overall structure of the enzyme or its interactions with ligands); Bos taurus [Zhang 2004]
- W356T (12.3fold decrease in turnover number of galactosyltransferase reaction, 2fold increase in Km-value for UDP-galactose in galactosyltransferase reaction, 6.3fold increase in Km-value for lactose, 14.5fold decrease in turnover number of hydrolase reaction, 2.5fold increase in Km-value for UDP-galactose in hydrolase reaction); Bos taurus [Zhang 2004]

Subunits:
- x * 38799, calculated from amino acid sequence; Streptococcus pneumoniae [Han 2012]
- x * 39000, SDS-PAGE; Streptococcus pneumoniae [Han 2012]
- x * 40000-42000, SDS-PAGE; Bos taurus [Blanken 1985]
- x * 70240, calculated from sequence, x * 66000, SDS-PAGE; Escherichia coli [Chen 2016]
- x * 80000, SDS-PAGE; Mus musculus [Elices 1986]
- homodimer (2 * 34483); Homo sapiens [Shoemaker 2008]

Molecular weight:
- amino acid sequence alignment; Callithrix jacchus, Sus scrofa [Henion 1994, Imberty 1999]
- molecular modeling and HCA alignment of C-terminal domain; Sus scrofa [Imberty 1999]
- secondary structure and fold recognition prediction from amino acid sequence and analysis; Sus scrofa [Imberty 1999]
- structure model of the nucleotide-binding domain; Sus scrofa [Imberty 1999]
- 34483 Da (2 * 34483); Homo sapiens [Shoemaker 2008]
- 38799 Da (x * 38799, calculated from amino acid sequence); Streptococcus pneumoniae [Han 2012]
- 39000 Da (x * 39000, SDS-PAGE); Streptococcus pneumoniae [Han 2012]
- 43000 Da (gel filtration); Bos taurus [Blanken 1985]
- 80000 Da (x * 80000, SDS-PAGE); Mus musculus [Elices 1986]

pH optimum:
- charge heterogenity, pI varying between 5.0 and 6.5; Bos taurus [Blanken 1985]
- 5.5-7 (cacodylate buffer); Bos taurus [Van den Eijnden 1983a]
- 6; Mus musculus [Stults 1999]
- 6 (acetate buffer); Bos taurus [Van den Eijnden 1983a]
- 6 (assay at); Bos taurus [Molina 2007]
- 6.1 (assay at); Mus musculus [Elices 1987]
- 6.2; Mus musculus [Elices 1986]
- 7 (assay at); Mus musculus [Blake 1981]
- 7.3; Oryctolagus cuniculus [Basu 1973]
- 8 (assay at); Callithrix jacchus [Henion 1994]

pH range:
- 5-9; Escherichia coli [Chen 2016]
- 5.3-7 (pH 5.3: about 45% of activity maximum, pH 7.0: about 30% of activity maximum); Mus musculus [Elices 1986]

Temperature optimum:
- 37 °C; Bos taurus [Van Halbeek 1983]
- 37 °C (assay at); Mus musculus, Bos taurus, Callithrix jacchus [Blake 1981, Van den Eijnden 1983a, Elices 1986, Henion 1994, Stults 1999, Molina 2007]

Stability:
- detergent: rapid and irreversible inactivation in absence of detergent, more than 50% loss of activity after 4-6 weeks; Mus musculus [Elices 1986]
- mutants are not stable under assay conditions (10 mM Tris-HCl, pH 7.4, 37°C), but for 20 min with 10 mM MES, pH 6.0, at 30°C; Bos taurus [Tumbale 2008b]

Storage:
- -20°C, 20 mM MES, pH 6.2, 50 mM NaCl, detergent, glycerol, stable for several months; Mus musculus [Elices 1986]
- 0°C, more than 50% loss of activity after 4-6 weeks; Mus musculus [Elices 1986]

Crystal structure:
- 5% PEG 6000, 0.1 M Tris-HCl, pH 8.0, 10 mM MnCl2, 10 mM UDP, in complex with substrate p-nitrophenyl-beta-galactoside, 25% glycerol as cryoprotectant; Bos taurus [Jamaluddin 2009]
- AGGL-mutant in complex with UDP-N-acetylgalactosamine with 20 mM MES-NaOH buffer, pH 6, 10% glycerol, 10 mM MnCl2, 10 mM UDP-N-acetylgalactosamine and reservoir solution (10-15% PEG 6000, 0.1 M Tris-HCl, pH 8, 15-25% MPD), and RAAI-mutant with 0.1 M Tris-HCl, pH 8, 10-50% PEG 4000, 0.2 M sodium acetate, 10 mM MnCl2, 10 mM UDP-galactose with the same reservoir solution, vapor diffusion hanging drop method; Bos taurus [Tumbale 2008b]
- apo crystals of alpha3GT are grown by the vapour-diffusion, hanging-drop method. Structure of a complex containing an inhibitory analogue of UDP-galactose, UDP-2F-galactose, in a complex with the Arg365Lys mutant of alpha3GT. The binding of a donor substrate analogue induces conformational changes in both the ligand and the enzyme. Two loops of alpha3GT are stabilized in the complex of which the C-terminal region, in particular, is highly flexible. Structural transitions in this region are connected with donor substrate binding and distortion (ground state destabilization), cleavage of the UDP to galactose bond, formation of a binding site for acceptor substrate and UDP release; Bos taurus [Jamaluddin 2007]
- crystal structure of the Glu317Gln mutant in complex with UDP-Gal is reported; Bos taurus [Tumbale 2008a]
- purified recombinant enzyme mutants with bound UDP-Gal and Mn2+, hanging drop vapour diffusion at 16°C, mixing of 0.001 ml protein solution containing 5 mg/ml mutant E317Q in 20 mM MES-NaOH buffer, pH 6.0, and 10% glycerol, containing 10 mM MnCl2 and 10 mM UDP-Gal with 0.001 ml of reservoir solution containing 10% PEG 6000, 0.1 M Tris-HCl, pH 8.0, and 8% MPD, for mutant D316N and D316E, 0.001 ml of 5 mg/ml protein in in 20 mM MES-NaOH buffer, pH 6.0, with 10% glycerol, 10 mM UDP-Gal, 10 mM MnCl2, and 10 mM N-acetyllactosamine, are mixed with 0.001 ml of a reservoir solution containing 5-10% PEG 6000, 0.1 M Tris-HCl, pH 8.0, and 5-14% MPD, X-ray diffraction structure determination and analysis at 1.77-2.2 A resolution; Bos taurus [Tumbale 2008a]
- structure analysis of the enzyme in ternary complex with substrate UDP-2F-Gal, crystal structure fold-type A, PDB ID 2VFZ; Bos taurus [Ardevol 2015]
- structure analysis of the enzyme in ternary complex with substrates UDP and lactose, crystal structure fold-type A, PDB ID 1GWF; Micrococcus luteus [Ardevol 2015]
- vapor diffusion hanging drop method; Bos taurus [Zhang 2003]
- vapour diffusion hanging drop method; Bos taurus [Zhang 2004]

Cloning:
- a single gene locus specifies 4 isoforms; Bos taurus [Joziasse 1989]
- catalytic domain (residues 80-386) is expressed in Escherichia coli; Bos taurus [Zhang 2003]
- characterization of cDNA; Bos taurus [Joziasse 1989]
- cloned from cDNA library, expression of full-length and truncated DNA in Escherichia coli and COS-1 cells, the truncated sequences are fused to protein A sequence resulting in expression of soluble chimeric proteins, DNA sequence determination and analysis; Callithrix jacchus [Henion 1994]
- cloned from genomic and cDNA library and macrophages, DNA sequence analysis, alternative splicing; Mus musculus [Joziasse 1992]
- cloning of C-terminal domain; Sus scrofa [Imberty 1999]
- expressed in Escherichia coli and COS-7 cells as a His-tagged fusion protein; Bos taurus [Molina 2007]
- expressed in Escherichia coli BL21(DE3) cells; Streptococcus pneumoniae [Han 2012]
- expression in COS-7 cells; Mus musculus [Stults 1999]
- expression in COS-7 cells, promotor sequences A-C determination and analysis, gene regulation and regulatory sequences, alternative splicing; Sus scrofa [Mercier 2002]
- expression in Escherichia coli; Homo sapiens, Escherichia coli [Shoemaker 2008, Chen 2016]
- gene GGTA1, partial sequence comparisons and phylogenetic analysis; Platyrrhini, Macaca mulatta, Chlorocebus sabaeus, Pan troglodytes, Pongo pygmaeus, Erythrocebus patas, Saimiri sp., Gorilla gorilla, Callithrix jacchus, Ateles sp., Pongo abelii [Galili 2014]
- murine alpha(1,3)GT gene is cloned into the Moloney murine leukemia retroviral vector, pLNCX, giving rise to pLNCKG expression in A549 human lung tumor cells; Mus musculus [Hellrung 2007]
- mutants W249G, W250Y, W250F, W315Y anf W356T, of catalytic domain are constructed and expressed in Escherichia coli BL21; Bos taurus [Zhang 2004]
- PCR megaprimer method, expressed in Escherichia coli BL21(DE3); Bos taurus [Tumbale 2008b]
- PCR-amplification, expression in Escherichia coli BL21(DE3) LysS; Bos taurus [Pasek 2009]

Purification:
- calf; Bos taurus [Blanken 1985]
- centrifugation of cell culture, pellet lysed with EasyLyse, loaded onto Ni-chelate column, washing and elution with 20 mM Tris-HCl, pH 7.9, containing NaCl and imidazole; Bos taurus [Tumbale 2008b]
- different detergents for solubilization, best with Triton CF-54; Oryctolagus cuniculus [Basu 1973]
- Ehrlich ascites carcinoma cells; Mus musculus [Blake 1981, Elices 1986]
- HisTrap HP column chromatography; Streptococcus pneumoniae [Han 2012]
- partial; Oryctolagus cuniculus, Mus musculus [Basu 1973, Blake 1981, Elices 1987]

Application:
- diagnostics (identification of N-acetyllactosamine moiety of glycoproteins and glycolipids by chemiluminescence with mutated enzymes); Bos taurus [Pasek 2009]
- medicine (Galalpha(1,3)Gal synthesized by iGb3S is immunogenic and elicits antibodies in GGTA1-/- mice. Galalpha(1,3)Gal synthesized by iGb3S may affect survival of pig transplants in humans); Mus musculus [Milland 2006]
- medicine (development of alpha-1,3-galactosyltransferase (GGTA1) and cytidine monophosphate-N-acetylneuraminic acid hydroxylase (CMAH) double-knockout piglets as donor animals for xenotransplantation. Compared to cells from GGTA1-knockout pigs, human antibody binding and antibody-mediated complement-dependent cytotoxicity are significantly reduced in cells from GGTA1/CMAH double-knockout pigs); Sus scrofa [Gao 2017]
- medicine (protection against tumors by immunization with AdaGT-transduced tumor cells (replication deficient adenovirus containing the alpha1,3GT gene) is studied in alpha1,3GT knockout (KO) mice, challenged with the highly tumorigenic BL6 melanoma cells. These mice lack alpha-gal epitopes and can produce anti-Gal. Immunization of KO mice with AdaGT-transduced BL6 cells protects many of the mice against challenge with live BL6 cells lacking alpha-gal epitopes. Immunization with AdalphaGT transduced autologous tumor cells may serve as adjuvant immunotherapy delivered after completion of standard therapy); Mus musculus [Deriy 2005]
- medicine (the Bacillus thuringiensis phosphatidylinositol-specific phospholipase C and the alpha(1,3)GT genes are engineered to be delivered to cells in two separate retroviral vectors. Activity of phosphatidylinositol-specific phospholipase C, secreted from transduced A549 human lung tumor cells shows a synergistic increase in alphagal mediated complement killing in an in vitro assay. When applied to in vivo therapy of solid tumors, this approach may enhance anti-tumor immune responses); Mus musculus [Hellrung 2007]
- medicine application of pig liver for extracorporeal blood circulation in conditions of acute liver failure. GalT knockout hepatocytes and wild-type cells diplay no tumorigenicity. GalT knockout cells show less apoptosis and more viability than wild-type cells when exposed to complement and xenogeneic serum; Sus scrofa [Wang 2020]
- medicine in patients with pretreated metastatic renal cell carcinoma, HyperAcute Renal immunotherapy, i.e. treatment with two allogeneic renal cancer cell lines genetically modified to express alpha(1,3)Gal, is well tolerated and demonstrates antitumor activity; Homo sapiens [Hahn 2020]
- synthesis; Mus musculus [Seppo 1995]
- synthesis (attaching beta p-nitrophenyl to galactose converts the complex from a poor into a good substrate, the group mimics a monosaccharide like N-acetylglucosamine); Bos taurus [Jamaluddin 2009]
- synthesis (enzymic synthesis of octadecameric saccharides of mutiply branched blood group I-type, carrying 4 distal alpha-1,3-galactose residues); Bos taurus [Seppo 1995]
- synthesis (production of novel complex glycans with role in biological recognition processes with engineered enzyme with modified substrate specificity); Bos taurus [Tumbale 2008b]
- synthesis (useful tool for production of a range of compounds to further investigate the binding site of anti-Gal and other proteins with Galalpha(1-3)Gal binding sites); Mus musculus [Stults 1999]

Names used:
- alpha(1,3)GT (two independent genes encode glycosyltransferases that synthesize Galalpha(1,3)Gal by two separate glycosylation pathways, alpha(1,3)GT and iGb3 synthase); Rattus norvegicus [Taylor 2003]
- alpha-1,3-galactosyltransferase; Callithrix jacchus, Mus musculus, Bos taurus, Homo sapiens, Sus scrofa, Streptococcus pneumoniae [Henion 1994, Seppo 1995, Meldgaard 1994, Stults 1999, Mercier 2002, Tumbale 2008a, Saethre 2008, Jamaluddin 2009, Tumbale 2008b, Shoemaker 2008, Han 2012]
- alpha-1,3galactosyltransferase; Bos taurus [Molina 2007]
- alpha-D-galactosyltransferase; Bos taurus [Van Halbeek 1983]
- alpha1,3-galactosyltransferase; Bos taurus, Schizosaccharomyces pombe, Platyrrhini, Macaca mulatta, Chlorocebus sabaeus, Pan troglodytes, Pongo pygmaeus, Erythrocebus patas, Saimiri sp., Gorilla gorilla, Hominoidea, Callithrix jacchus, Homo sapiens, Metatheria, Ateles sp., Pongo abelii, Cercopithecoidea, Lemuridae, Eutheria, Sus scrofa [Pasek 2009, Ohashi 2012, Gomez 2013, Galili 2014, Park 2015]
- alpha1,3-GalT; Bos taurus [Gomez 2013]
- alpha1,3galactosyltransferase; Mus musculus [Deriy 2005]
- alpha1,3GalT; Bos taurus [Molina 2007]
- alpha1,3GT; Callithrix jacchus, Mus musculus, Sus scrofa, Platyrrhini, Macaca mulatta, Chlorocebus sabaeus, Pan troglodytes, Pongo pygmaeus, Erythrocebus patas, Saimiri sp., Gorilla gorilla, Hominoidea, Homo sapiens, Metatheria, Ateles sp., Pongo abelii, Cercopithecoidea, Lemuridae, Eutheria [Henion 1994, Stults 1999, Mercier 2002, Deriy 2005, Galili 2014]
- alpha3-galactosyltransferase; Sus scrofa, Micrococcus luteus, Bos taurus [Imberty 1999, Ardevol 2015]
- alpha3Gal-T; Bos taurus [Pasek 2009]
- alpha3GalT; Micrococcus luteus, Bos taurus [Ardevol 2015]
- alpha3GT; Bos taurus, Sus scrofa [Zhang 2003, Tumbale 2008a, Saethre 2008, Jamaluddin 2009, Tumbale 2008b]
- blood group glycosyltransferase; Homo sapiens [Shoemaker 2008]
- GALT; Sus scrofa [Park 2015, Wang 2020]
- GGTA1; Lemur catta, Loris tardigradus, Alouatta caraya, Platyrrhini, Macaca mulatta, Chlorocebus sabaeus, Pan troglodytes, Pongo pygmaeus, Erythrocebus patas, Saimiri sp., Gorilla gorilla, Callithrix jacchus, Metatheria, Ateles sp., Pongo abelii, Eutheria, Hominoidea, Homo sapiens, Cercopithecoidea, Lemuridae, Sus scrofa [Koike 2007, Galili 2014, Gao 2017]
- GTB; Homo sapiens [Shoemaker 2008]
- iGb3 synthase (two independent genes encode glycosyltransferases that synthesize Galalpha(1,3)Gal by two separate glycosylation pathways, alpha(1,3)GT and iGb3 synthase); Rattus norvegicus [Taylor 2003]
- iGb3S; Mus musculus [Milland 2006]
- one, three-galactosyltransferase; Schizosaccharomyces pombe [Ohashi 2012]
- Otg1p (isoform); Schizosaccharomyces pombe [Ohashi 2012]
- Otg2p (isoform); Schizosaccharomyces pombe [Ohashi 2012]
- Otg3p (isoform); Schizosaccharomyces pombe [Ohashi 2012]
- UDP-galactose beta galactosyl alpha1,3-galactosyltransferase; Bos taurus [Zhang 2003]
- UDP-galactose beta-galactosyl alpha-1,3-galactosyltransferase; Bos taurus [Jamaluddin 2009, Tumbale 2008b]
- WciN; Streptococcus pneumoniae [Han 2012]
- wclR; Escherichia coli [Chen 2016]

References:
[Basu 1973] Basu, M.; Basu, S. Enzymatic synthesis of a blood group B-related pentaglycosylceramide by an alpha-galactosyltransferase from rabbit bone marrow (1973), J. Biol. Chem., 248, 1700-1706.
[Blake 1981] Blake, D.A.; Goldstein, I.J. An alpha-D-galactosyltransferase activity in Ehrlich ascites tumor cells. Biosynthesis and characterization of a trisaccharide (alpha-D-galactose-(1-3)-N-acetyllactosamine) (1981), J. Biol. Chem., 256, 5387-5393.
[Van den Eijnden 1983a] Van den Eijnden, D.H.; Blanken, W.M.; Winterwerp, H.; Schiphorst, W.E.C.M. Identification and characterization of an UDP-Gal: N-acetyllactosaminide alpha-1,3-D-galactosyltransferase in calf thymus (1983), Eur. J. Biochem., 134, 523-530.
[Elices 1987] Elices, M.J.; Goldstein, I.J. Glycosyltransferase activities of Ehrlich ascites tumor cells: detection, isolation, and characterization using oligosaccharide-Synsorb beads (1987), Arch. Biochem. Biophys., 254, 329-341.
[Blanken 1985] Blanken, W.M.; van den Eijnden, D.H. Biosynthesis of terminal Gal alpha (1-3)Gal beta 1-4)GlcNAc-R oligosaccharide sequences on glycoconjugates. Purification and acceptor specificity of a UDP-Gal:N-acetyllactosaminide alpha(1-3)galactosyltransferase from calf thymus (1985), J. Biol. Chem., 260, 12927-12934.
[Joziasse 1992] Joziasse, D.H.; Shaper, N.L.; Kim, D.; van den Eijnden, D.H.; Shaper, J.H. Murine alpha 1,3-galactosyltransferase. A single gene locus specifies four isoforms of the enzyme by alternative splicing (1992), J. Biol. Chem., 267, 5534-5541.
[Joziasse 1989] Joziasse, D.H.; Shaper, J.H.; van den Eijnden, D.H.; van Tunen, A.J.; Shaper, N.L. Bovine alpha 1,3-galactosyltransferase: isolation and characterization of a cDNA clone. Identification of homologous sequences in human genomic DNA (1989), J. Biol. Chem., 264, 14290-14297.
[Elices 1986] Elices, M.J.; Blake, D.A.; Goldstein, I.J. Purification and characterization of a UDP-Gal:beta-D-Gal(1,4)-D-GlcNAc alpha(1,3)-galactosyltransferase from Ehrlich ascites tumor cells (1986), J. Biol. Chem., 261, 6064-6072.
[Van Halbeek 1983] Van Halbeek, H.; Vliegenthart, J.F.G. alpha-D-Galactosyltransferase activity in calf thymus. A high-resolution 1H-NMR study (1983), Biochem. Biophys. Res. Commun., 110, 124-131.
[Henion 1994] Henion, T.R.; Macher, B.A.; Anaraki, F.; Galili, U. Defining the minimal size of catalytically active primate alpha 1,3 galactosyltransferase: structure-function studies on the recombinant truncated enzyme (1994), Glycobiology, 4, 193-201.
[Seppo 1995] Seppo, A.; Penttila, L.; Niemela, R.; Maaheimo, H.; Renkonen, O.; Keane, A. Enzymic synthesis of octadecameric saccharides of multiply branched blood group I-type, carrying four distal alpha1,3-galactose or beta1,3-GlcNAc residues (1995), Biochemistry, 34, 4655-4661.
[Meldgaard 1994] Meldgaard, P.; Holmes, E.H.; Bennett, E.P.; Clausen, H.; Zeuthen, J.; Wolf, H.O.T.F. Blood group ABO-related glycosylation of urothelial cell lines: immunocytological, enzymic, and genetic characterization (1994), Cancer Res., 54, 2440-2447.
[Imberty 1999] Imberty, A.; Monier, C.; Bettler, E.; Morera, S.; Freemont, P.; Sippl, M.; Flockner, H.; Ruger, W.; Breton, C. Fold recognition study of alpha3-galactosyltransferase and molecular modeling of the nucleotide sugar-binding domain (1999), Glycobiology, 9, 713-722.
[Stults 1999] Stults, C.L.M.; Macher, B.A.; Bhatti, R.; Srivastava, O.P.; Hindsgaul, O. Characterization of the substrate specificity of alpha1,3-galactosyltransferase utilizing modified N-acetyllactosamine disaccharides (1999), Glycobiology, 9, 661-668.
[Mercier 2002] Mercier, D.; Charreau, B.; Wierinckx, A.; Keijser, R.; Adriaensens, L.; Van den Berg, R.; Joziasse, D.H. Regulation of alpha1,3galactosyltransferase expression in pig endothelial cells: Implications for xenotransplantation (2002), Eur. J. Biochem., 269, 1464-1473.
[Zhang 2003] Zhang, Y.; Swaminathan, G.J.; Deshpande, A.; Boix, E.; Natesh, R.; Xie, Z.; Acharya, K.R.; Brew, K. Roles of individual enzyme-substrate interactions by alpha-1,3-galactosyltransferase in catalysis and specificity (2003), Biochemistry, 42, 13512-13521.
[Taylor 2003] Taylor, S.G.; McKenzie, I.F.; Sandrin, M.S. Characterization of the rat alpha(1,3)galactosyltransferase: evidence for two independent genes encoding glycosyltransferases that synthesize Galalpha(1,3)Gal by two separate glycosylation pathways (2003), Glycobiology, 13, 327-337.
[Zhang 2004] Zhang, Y.; Deshpande, A.; Xie, Z.; Natesh, R.; Acharya, K.R.; Brew, K. Roles of active site tryptophans in substrate binding and catalysis by alpha-1,3 galactosyltransferase (2004), Glycobiology, 14, 1295-1302.
[Deriy 2005] Deriy, L.; Ogawa, H.; Gao, G.P.; Galili, U. In vivo targeting of vaccinating tumor cells to antigen-presenting cells by a gene therapy method with adenovirus containing the alpha1,3galactosyltransferase gene (2005), Cancer Gene Ther., 12, 528-539.
[Hellrung 2007] Hellrung, D.J.; Kisselev, S.; Link, C.J. Co-expression of alpha(1,3)galactosyltransferase and Bacillus thuringiensis PIPLC enhances hyperacute rejection of tumor cells (2007), Cancer Immunol. Immunother., 56, 25-34.
[Milland 2006] Milland, J.; Christiansen, D.; Lazarus, B.D.; Taylor, S.G.; Xing, P.X.; Sandrin, M.S. The molecular basis for galalpha(1,3)gal expression in animals with a deletion of the alpha1,3galactosyltransferase gene (2006), J. Immunol., 176, 2448-2454.
[Jamaluddin 2007] Jamaluddin, H.; Tumbale, P.; Withers, S.G.; Acharya, K.R.; Brew, K. Conformational changes induced by binding UDP-2F-galactose to alpha-1,3galactosyltransferase - implications for catalysis (2007), J. Mol. Biol., 369, 1270-1281.
[Koike 2007] Koike, C.; Uddin, M.; Wildman, D.E.; Gray, E.A.; Trucco, M.; Starzl, T.E.; Goodman, M. Functionally important glycosyltransferase gain and loss during catarrhine primate emergence (2007), Proc. Natl. Acad. Sci. USA, 104, 559-564.
[Tumbale 2008a] Tumbale, P.; Jamaluddin, H.; Thiyagarajan, N.; Brew, K.; Acharya, K.R. Structural basis of UDP-galactose binding by alpha-1,3-galactosyltransferase (alpha3GT): role of negative charge on aspartic acid 316 in structure and activity (2008), Biochemistry, 47, 8711-8718.
[Molina 2007] Molina, P.; Knegtel, R.M.; Macher, B.A. Site-directed mutagenesis of glutamate 317 of bovine alpha -1,3Galactosyltransferase and its effect on enzyme activity: Implications for reaction mechanism (2007), Biochim. Biophys. Acta, 1770, 1266-1273.
[Saethre 2008] Saethre, M.; Schneider, M.K.; Lambris, J.D.; Magotti, P.; Haraldsen, G.; Seebach, J.D.; Mollnes, T.E. Cytokine secretion depends on Galalpha (1,3)Gal expression in a pig-to-human whole blood model (2008), J. Immunol., 180, 6346-6353.
[Jamaluddin 2009] Jamaluddin, H.; Tumbale, P.; Ferns, T.A.; Thiyagarajan, N.; Brew, K.; Acharya, K.R. Crystal structure of alpha-1,3-galactosyltransferase (alpha3GT) in a complex with p-nitrophenyl-beta-galactoside (pNPbetaGal) (2009), Biochem. Biophys. Res. Commun., 385, 601-604.
[Pasek 2009] Pasek, M.; Ramakrishnan, B.; Boeggeman, E.; Manzoni, M.; Waybright, T.; Qasba, P. Bioconjugation and detection of lactosamine moiety using αl, 3-galactosyltransferase mutants that transfer C2-modified galactose with a chemical handle (2009), Bioconjug. Chem., 20, 608-618.
[Tumbale 2008b] Tumbale, P.; Jamaluddin, H.; Thiyagarajan, N.; Acharya, K.R.; Brew, K. Screening a limited structure-based library identifies UDP-GalNAc-specific mutants of alpha-1,3-galactosyltransferase (2008), Glycobiology, 18, 1036-1043.
[Shoemaker 2008] Shoemaker, G.; Soya, N.; Palcic, M.; Klassen, J. Temperature-dependent cooperativity in donor-acceptor substrate binding to the human blood group glycosyltransferases (2008), Glycobiology, 18, 587-592.
[Han 2012] Han, W.; Cai, L.; Wu, B.; Li, L.; Xiao, Z.; Cheng, J.; Wang, P.G. The wciN gene encodes an alpha-1,3-galactosyltransferase involved in the biosynthesis of the capsule repeating unit of Streptococcus pneumoniae serotype 6B (2012), Biochemistry, 51, 5804-5810.
[Ohashi 2012] Ohashi, T.; Fujiyama, K.; Takegawa, K. Identification of novel alpha1,3-galactosyltransferase and elimination of alpha-galactose-containing glycans by disruption of multiple alpha-galactosyltransferase genes in Schizosaccharomyces pombe (2012), J. Biol. Chem., 287, 38866-38875.
[Gomez 2013] Gomez, H.; Lluch, J.; Masgrau, L. Substrate-assisted and nucleophilically assisted catalysis in bovine alpha1,3-galactosyltransferase. Mechanistic implications for retaining glycosyltransferases (2013), J. Am. Chem. Soc., 135, 7053-7063.
[Ardevol 2015] Ardevol, A.; Rovira, C. Reaction mechanisms in carbohydrate-active enzymes: glycoside hydrolases and glycosyltransferases. Insights from ab initio quantum mechanics/molecular mechanics dynamic simulations (2015), J. Am. Chem. Soc., 137, 7528-7547.
[Galili 2014] Galili, U. Significance of the evolutionary alpha1,3-galactosyltransferase (GGTA1) gene inactivation in preventing extinction of apes and old world monkeys (2014), J. Mol. Evol., 80, 1-9.
[Park 2015] Park, H.; Kim, Y.; Kim, K.; Kim, Y.; Yang, Y.; Jin, J.; Kim, Y.; Kim, B.; Shim, H.; Kim, Y. Comparative n-linked glycan analysis of wild-type and alpha1,3-galactosyltransferase gene knock-out pig fibroblasts using mass spectrometry approaches (2015), Mol. Cells, 38, 65-74.
[Gao 2017] Gao, H.; Zhao, C.; Xiang, X.; Li, Y.; Zhao, Y.; Li, Z.; Pan, D.; Dai, Y.; Hara, H.; Cooper, D.K.; Cai, Z.; Mou, L. Production of alpha1,3-galactosyltransferase and cytidine monophosphate-N-acetylneuraminic acid hydroxylase gene double-deficient pigs by CRISPR/Cas9 and handmade cloning (2017), J. Reprod. Dev., 63, 17-26 .
[Chen 2016] Chen, C.; Liu, B.; Xu, Y.; Utkina, N.; Zhou, D.; Danilov, L.; Torgov, V.; Veselovsky, V.; Feng, L. Biochemical characterization of the novel alpha-1, 3-galactosyltransferase WclR from Escherichia coli O3 (2016), Carbohydr. Res., 430, 36-43 .
[Hahn 2020] Hahn, A.; Drake, C.; Denmeade, S.; Zakharia, Y.; Maughan, B.; Kennedy, E.; Link, C.J.; Vahanian, N.; Hammers, H.; Agarwal, N. A Phase I study of alpha-1,3-galactosyltransferase-expressing allogeneic renal cell carcinoma immunotherapy in patients with refractory metastatic renal cell carcinoma (2020), Oncologist, 25, 121-e213 .
[Wang 2020] Wang, Q.; Zhang, X.; Wang, B.; Bai, G.; Pan, D.; Yang, P.; Tao, K.; Li, X.; Dou, K. Immortalization of porcine hepatocytes with a alpha-1,3-galactosyltransferase knockout background (2020), Xenotransplantation, 27, e12550 .